Theobromine + NADH + H+ + Oxygen <=> 3-Methylxanthine + NAD+ + Formaldehyde + H2O
KEGG reaction R07963

[Equation]
Theobromine + NADH + H+ + Oxygen <=> 3-Methylxanthine + NAD+ + Formaldehyde + H2O

[Compounds]
H2O (C00001, H2O)
NAD+ (C00003, C21H28N7O14P2)
NADH (C00004, C21H29N7O14P2)
Oxygen (C00007, O2)
Formaldehyde (C00067, CH2O)
H+ (C00080, H)
Theobromine (C07480, C7H8N4O2)
3-Methylxanthine (C16357, C6H6N4O2)

[Substrate-product pairs]
NAD+ / NADH (RC00001)
Formaldehyde / Theobromine (RC01797)
Theobromine / 3-Methylxanthine (RC01827)

[Pathways]
Caffeine metabolism (map00232)
Microbial metabolism in diverse environments (map01120)

[Enzymes]
(EC 1.13.12.-)

[Comment]
theobromine demethylase
